iACB23LX: Novel high-quality model of A. baumannii ATCC 17978 (BioModels MODEL2309120001): Metabolic pathways (part 4 of 4)
Organism: Acinetobacter baumannii ATCC 17978
689 reactions and 635 genes.

reaction | equation | compartment | EC | gene rule | PMID
GAL6PI: Galactose-6-phosphate isomerase | D-Galactose 6-phosphate <=> D-Tagatose 6-phosphate + 2 H+ | cytosol | - | - | -
GLTPD: Galactitol-1-phosphate dehydrogenase | Galactitol 1-phosphate + NAD+ <=> H+ + NADH + D-Tagatose 6-phosphate | cytosol | 1.1.1.251 | - | -
GALCTD: Galactarate dehydratase | D-Galactarate => 5-Dehydro-4-deoxy-D-glucarate + H2O | cytosol | 4.2.1.42 | YP_001084130.1 | -
GALCTND: Galactonate dehydratase | D-Galactonate => 2-Dehydro-3-deoxy-D-galactonate + H2O | cytosol | 4.2.1.140, 4.2.1.6 | - | -
DDGALK: 2-dehydro-3-deoxygalactonokinase | 2-Dehydro-3-deoxy-D-galactonate + ATP => 2-Dehydro-3-deoxy-D-galactonate 6-phosphate + ADP + H+ | cytosol | 2.7.1.178, 2.7.1.58 | - | -
GLCRD: Glucarate dehydratase | D-Glucarate => 5-Dehydro-4-deoxy-D-glucarate + H2O | cytosol | 4.2.1.40 | YP_001084132.1 | -
GTHRDHpp: Glutathione hydralase (periplasmic) | Reduced glutathione + H2O => Cys Gly + L-Glutamate | periplasm | 3.4.19.13 | - | -
GTPCII: GTP cyclohydrolase II | GTP + 3 H2O => 2 5 Diamino 6 hydroxy 4 5 phosphoribosylamino pyrimidine + Formate + 2 H+ + Diphosphate | cytosol | - | YP_001086106.1 or YP_001086379.1 | -
DHPPDA: Diaminohydroxyphosphoribosylaminopyrimidine deaminase | 2 5 Diamino 6 hydroxy 4 5 phosphoribosylamino pyrimidine + H2O + H+ => 5-Amino-6-(5'-phosphoribosylamino)uracil + Ammonium | cytosol | - | YP_001083298.1 | -
APRAUR: 5-amino-6-(5-phosphoribosylamino)uracil reductase | 5-Amino-6-(5'-phosphoribosylamino)uracil + H+ + NADPH => 5-Amino-6-(5'-phosphoribitylamino)uracil + NADP+ | cytosol | 1.1.1.193 | YP_001083298.1 | -
PMDPHT: Pyrimidine phosphatase | 5-Amino-6-(5'-phosphoribitylamino)uracil + H2O => 4-(1-D-Ribitylamino)-5-aminouracil + Phosphate | cytosol | 3.1.3.-, 3.1.3.104 | YP_001083752.1 | -
GTPDPK: GTP diphosphokinase | ATP + GTP => AMP + Guanosine 3'-diphosphate 5'-triphosphate | cytosol | 2.7.6.5 | YP_001083632.1 | -
GTPDPDP: Guanosine-5'-triphosphate,3'-diphosphate diphosphatase | Guanosine 3'-diphosphate 5'-triphosphate + H2O => H+ + Phosphate + Guanosine 3',5'-bis(diphosphate) | cytosol | 3.6.1.11, 3.6.1.40 | - | -
PPGPPDP: Guanosine-3',5'-bis(diphosphate) 3'-diphosphatase | H2O + Guanosine 3',5'-bis(diphosphate) => GDP + Diphosphate + H+ | cytosol | 3.1.7.2 | YP_001086171.1 | -
GUACYC: Guanylate cyclase | GTP => 3',5'-Cyclic GMP + Diphosphate | cytosol | 4.6.1.1, 4.6.1.2 | YP_001083601.1 or YP_001084654.1 or YP_001084655.1 or YP_001084724.1 or YP_001085892.1 or YP_001085991.1 or YP_001086287.1 | -
PDE4: 3',5'-cyclic-nucleotide phosphodiesterase | 3',5'-Cyclic GMP + H2O => GMP + H+ | cytosol | 3.1.4.17, 3.1.4.35 | YP_001084284.1 or YP_001085361.1 or YP_001086287.1 | -
HEX7: Hexokinase (D-fructose:ATP) | ATP + D-Fructose => ADP + D-Fructose 6-phosphate + H+ | cytosol | 2.7.1.1, 2.7.1.4 | YP_001084951.1 | -
HISDr: Histidase r | L-Histidine => Ammonium + Urocanate | cytosol | 4.3.1.3 | YP_001083570.1 or YP_001086396.1 | -
URCN: Urocanase | H2O + Urocanate => 4-Imidazolone-5-propanoate | cytosol | 4.2.1.49 | YP_001086397.1 or YP_001086398.1 | -
IZPN: Imidazolonepropionase | 4-Imidazolone-5-propanoate + H2O => N-Formimidoyl-L-glutamate | cytosol | 3.5.2.7 | YP_001086394.1 | -
FGLU: Formimidoylglutamase | N-Formimidoyl-L-glutamate + H2O => Formamide + L-Glutamate | cytosol | 3.5.3.8 | YP_001086393.1 | -
FORAMD | Formamide + H2O => Formate + Ammonium | cytosol | 3.5.1.49 | - | -
HOPNTAL2: 4-hydroxy-2-oxopentanoate aldolase(p-xylene) | 4-Hydroxy-2-oxohexanoic acid => Propanal + Pyruvate | cytosol | 4.1.2.n4, 4.1.3.39, 4.1.3.43 | - | -
HPA3MO: 4 hydroxyphenylacetate 3 monooxygenase nadh | 4-Hydroxyphenylacetate + H+ + NADH + O2 => 3-4-Dihydroxyphenylacetate + H2O + NAD+ | cytosol | 1.14.14.9 | YP_001083780.1 | -
DHPDO: 3 4 dihydroxyphenylacetate 2 3 dioxygenase | 3-4-Dihydroxyphenylacetate + O2 => 2-Hydroxy-5-carboxymethylmuconate-Semialdehyde + H+ | cytosol | 1.13.11.15 | - | -
CMCMSAD: 4 carboxy 2 hydroxymuconate 6 semialdehyde dehydrogenase | 2-Hydroxy-5-carboxymethylmuconate-Semialdehyde + H2O + NAD+ => 5-Carboxymethyl-2-hydroxymuconate + 2 H+ + NADH | cytosol | 1.1.1.312, 1.2.1.60 | - | -
CMHMI: 5 carboxymethyl 2 hydroxymuconate delta isomerase | 5-Carboxymethyl-2-hydroxymuconate + 3 H+ => 5-Carboxy-2-oxohept-3-enedioate | cytosol | 5.3.3.10 | YP_001085125.1 | -
HPROb: L hydroxyproline reductase  NADP | L 1 Pyrroline 3 hydroxy 5 carboxylate + 2 H+ + NADPH <=> Trans 4 Hydroxy L proline + NADP+ | cytosol | 1.5.1.12, 1.5.1.2 | - | -
HPYRI: Hydroxypyruvate isomerase | Hydroxypyruvate <=> 2-Hydroxy-3-oxopropanoate | cytosol | 5.3.1.22 | YP_001083626.1 | -
TRSARr: Tartronate semialdehyde reductase | 2-Hydroxy-3-oxopropanoate + H+ + NADH <=> (R)-Glycerate + NAD+ | cytosol | 1.1.1.60 | YP_001084819.1 | -
GLYCK: Glycerate kinase | ATP + (R)-Glycerate => 3-Phospho-D-glycerate + ADP + H+ | cytosol | 2.7.1.31 | YP_001085660.1 | -
PGCD: Phosphoglycerate dehydrogenase | 3-Phospho-D-glycerate + NAD+ => 3-Phosphohydroxypyruvate + H+ + NADH | cytosol | 1.1.1.95 | YP_001086151.1 | -
PGM: Phosphoglycerate mutase | D-Glycerate 2-phosphate <=> 3-Phospho-D-glycerate | cytosol | 5.4.2.1, 5.4.2.11, 5.4.2.12 | YP_001083307.1 | -
HPYRRx: Hydroxypyruvate reductase (NADH) | H+ + Hydroxypyruvate + NADH => (R)-Glycerate + NAD+ | cytosol | 1.1.1.26, 1.1.1.29, 1.1.1.81 | YP_001085273.1 | -
HPYRRy: Hydroxypyruvate reductase (NADPH) | H+ + Hydroxypyruvate + NADPH => (R)-Glycerate + NADP+ | cytosol | 1.1.1.79, 1.1.1.81 | YP_001085273.1 | -
IPMD: 3-isopropylmalate dehydrogenase | 3-Carboxy-2-hydroxy-4-methylpentanoate + NAD+ => 3-Carboxy-4-methyl-2-oxopentanoate + H+ + NADH | cytosol | 1.1.1.85 | YP_001083477.2 | -
OMCDC: 2-Oxo-4-methyl-3-carboxypentanoate decarboxylation | 3-Carboxy-4-methyl-2-oxopentanoate + H+ => 4-Methyl-2-oxopentanoate + CO2 | cytosol | 1.1.1.85 | none (spontaneous) | -
IPPMIa: 3-isopropylmalate dehydratase | 3-Carboxy-2-hydroxy-4-methylpentanoate <=> 2-Isopropylmaleate + H2O | cytosol | 4.2.1.33 | - | -
MALDDH: Malate decarboxylating oxidoreductase (decarboxylating) | D-Malate + NAD+ => CO2 + NADH + Pyruvate | cytosol | 1.1.1.83 | YP_001083884.1 | -
MAN1PT2: Mannose-1-phosphate guanylyltransferase (GDP) | GDP + H+ + D-Mannose 1-phosphate => GDP-D-mannose + Phosphate | cytosol | 2.7.7.22 | YP_001084578.1 | -
MBCOAi: 3-Methylbutanoyl-CoA:(acceptor) 2,3-oxidoreductase | FAD + Isovaleryl-CoA <=> 3-Methylbut-2-enoyl-CoA + FADH2 + 2 H+ | cytosol | 1.3.8.4, 1.3.8.7, 1.3.99.10 | YP_001083202.1 or YP_001086010.1 | -
MCCC: Methylcrotonoyl-CoA carboxylase | 3-Methylbut-2-enoyl-CoA + ATP + Bicarbonate => 3-Methylglutaconyl-CoA + ADP + H+ + Phosphate | cytosol | 6.4.1.4 | YP_001084405.1 | -
MGCH: Methylglutaconyl-CoA hydratase | 3-Methylglutaconyl-CoA + H2O <=> Hydroxymethylglutaryl CoA | cytosol | 4.2.1.18 | - | -
MCSNAH: 5-Methylcytosine aminohydrolase | 5-Methylcytosine + H2O + H+ => Ammonium + Thymine | cytosol | 3.5.4.1 | YP_001084598.1 | -
METSOXR1: L-methionine-S-oxide reductase | L-Methionine Sulfoxide + Reduced thioredoxin => H2O + L-Methionine + Oxidized thioredoxin | cytosol | 1.8.4.13, 1.8.4.14 | YP_001083512.1 or YP_001083657.1 or YP_001085955.1 or YP_001085956.1 or (YP_001083512.1 and YP_001083657.1) or (YP_001083512.1 and YP_001085956.1) | -
MI1PP: Myo-inositol 1-phosphatase | H2O + 1D-myo-Inositol 1-phosphate => Myo-Inositol + Phosphate | cytosol | 3.1.3.25 | YP_001086104.1 | -
INS2D: Inositol 2-dehydrogenase | Myo-Inositol + NAD+ => 2-Inosose + H+ + NADH | cytosol | 1.1.1.18 | YP_001083150.1 | -
NADDP: NAD diphosphatase | H2O + NAD+ => AMP + 2 H+ + NMN | cytosol | 3.6.1.22, 3.6.1.9 | YP_001083742.1 or YP_001083839.1 or YP_001084086.1 | -
NADK: NAD kinase | ATP + NAD+ => ADP + H+ + NADP+ | cytosol | 2.7.1.23 | YP_001085308.1 | -
NADN: NAD nucleosidase | H2O + NAD+ => ADPribose + H+ + Nicotinamide | cytosol | 3.2.2.5, 3.2.2.6, 3.5.1.- | - | -
ADPRDP: ADPribose diphosphatase | ADPribose + H2O => AMP + 2 H+ + Alpha-D-Ribose 5-phosphate | cytosol | 3.6.1.13 | YP_001083327.1 or YP_001085240.1 | -
NNAM: Nicotinamidase | H2O + Nicotinamide => Nicotinate + Ammonium | cytosol | 3.5.1.19 | YP_001086269.1 or YP_001086299.1 or YP_001086413.1 | -
NDP3: Nucleoside diphosphatase  GDP | GDP + H2O => GMP + H+ + Phosphate | cytosol | 3.6.1.42, 3.6.1.5, 3.6.1.6 | YP_001085457.1 | -
NDPK1: Nucleoside-diphosphate kinase (ATP:GDP) | ATP + GDP <=> ADP + GTP | cytosol | 2.7.4.6 | YP_001083553.1 | -
NDPK2: Nucleoside-diphosphate kinase (ATP:UDP) | ATP + UDP <=> ADP + UTP | cytosol | 2.7.4.6 | YP_001083553.1 | -
CTPS1: CTP synthase  NH3 | ATP + Ammonium + UTP => ADP + CTP + 2 H+ + Phosphate | cytosol | 6.3.4.2 | YP_001084929.2 | -
GALUi: UTP-glucose-1-phosphate uridylyltransferase (irreversible) | D-Glucose 1-phosphate + H+ + UTP => Diphosphate + UDPglucose | cytosol | 2.7.7.64, 2.7.7.9 | YP_001083159.1 | -
UDPG4E: UDPglucose 4-epimerase | UDPglucose <=> UDPgalactose | cytosol | 5.1.3.2 | YP_001083162.1 or YP_001083747.1 or YP_001085016.1 | -
UDPGD: UDPglucose 6-dehydrogenase | H2O + 2 NAD+ + UDPglucose => UDP-D-glucuronate + 3 H+ + 2 NADH | cytosol | 1.1.1.22 | YP_001083160.1 | -
NTPP8: Nucleoside triphosphate pyrophosphorylase (utp) | H2O + UTP => H+ + Diphosphate + UMP | cytosol | 3.6.1.8, 3.6.1.9 | YP_001083634.1 or YP_001085792.1 | -
R11025: UTP:N-acetyl-alpha-D-muramate-1-phosphate uridylyltransferase | N-Acetylmuramic acid alpha-1-phosphate; + UTP + H+ => UDP-N-acetylmuramate + Diphosphate | cytosol | - | YP_001084578.1 | -
NITR: Nitrate reductase (NADH) | H+ + NADH + Nitrate => H2O + NAD+ + Nitrite | cytosol | 1.7.1.1, 1.7.1.2 | YP_001085029.1 | -
NTRIR2x: Nitrite Reductase (NADH) | 5 H+ + 3 NADH + Nitrite => 2 H2O + 3 NAD+ + Ammonium | cytosol | 1.7.1.15, 1.7.1.4 | YP_001085033.1 or YP_001085034.1 | -
NTRIR2y: Nitrite Reductase (NADPH) | 5 H+ + 3 NADPH + Nitrite => 2 H2O + 3 NADP+ + Ammonium | cytosol | 1.7.1.4 | YP_001085033.1 or YP_001085034.1 | -
NTRIRx: Nitrite reductase (NADH) | 5 H+ + 3 NADH + Nitrite => H2O + 3 NAD+ + Ammonium hydroxide | cytosol | - | YP_001085033.1 | -
NTRIRy: Nitrite reductase (NADPH) | 5 H+ + 3 NADPH + Nitrite => H2O + 3 NADP+ + Ammonium hydroxide | cytosol | 1.7.1.4 | YP_001085033.1 | -
NTD4: 5'-nucleotidase (CMP) | CMP + H2O => Cytidine + Phosphate | cytosol | 3.1.3.5, 3.1.3.91 | YP_001084796.1 or YP_001085453.1 | -
NTD7: 5'-nucleotidase (AMP) | AMP + H2O => Adenosine + Phosphate | cytosol | 3.1.3.5 | YP_001084796.1 or YP_001085453.1 | -
ADA: Adenosine deaminase | Adenosine + H2O + H+ => Inosine + Ammonium | cytosol | 3.5.4.4 | YP_001083760.1 or YP_001084169.2 or YP_001084598.1 | -
ADNK1: Adenosine kinase | Adenosine + ATP => ADP + AMP + H+ | cytosol | 2.7.1.20, 2.7.1.74 | YP_001084951.1 | -
NTP1: Nucleoside-triphosphatase (ATP) | ATP + H2O => ADP + H+ + Phosphate | cytosol | 3.6.1.15, 3.6.1.3, 3.6.1.5, 3.6.1.8, 3.6.3.1, 3.6.3.10, 3.6.3.11, 3.6.3.12, 3.6.3.14, 3.6.3.15, 3.6.3.16, 3.6.3.17, 3.6.3.18, 3.6.3.19, 3.6.3.2, 3.6.3.20, 3.6.3.21, 3.6.3.22, 3.6.3.23, 3.6.3.24, 3.6.3.25, 3.6.3.26, 3.6.3.27, 3.6.3.28, 3.6.3.29, 3.6.3.3, 3.6.3.30, 3.6.3.31, 3.6.3.32, 3.6.3.33, 3.6.3.34, 3.6.3.35, 3.6.3.36, 3.6.3.37, 3.6.3.38, 3.6.3.39, 3.6.3.4, 3.6.3.40, 3.6.3.41, 3.6.3.42, 3.6.3.43, 3.6.3.44, 3.6.3.46, 3.6.3.47, 3.6.3.48, 3.6.3.49, 3.6.3.5, 3.6.3.50, 3.6.3.51, 3.6.3.52, 3.6.3.53, 3.6.3.54, 3.6.3.6, 3.6.3.7, 3.6.3.8, 3.6.3.9, 3.6.4.1, 3.6.4.10, 3.6.4.11, 3.6.4.12, 3.6.4.13, 3.6.4.2, 3.6.4.3, 3.6.4.4, 3.6.4.5, 3.6.4.6, 3.6.4.7, 3.6.4.8, 3.6.4.9 | YP_001083586.1 or YP_001085530.1 | -
NTP3: Nucleoside-triphosphatase (GTP) | GTP + H2O => GDP + H+ + Phosphate | cytosol | 3.6.1.15, 3.6.1.5, 3.6.5.1, 3.6.5.2, 3.6.5.3, 3.6.5.4, 3.6.5.5, 3.6.5.6 | YP_001083586.1 or YP_001083902.1 or YP_001083968.1 or YP_001085996.1 or YP_001086402.1 or (YP_001083352.2 and YP_001083609.1 and YP_001083902.1) | -
NTPP11: Nucleoside triphosphate pyrophosphorylase (xtp) | H2O + XTP => H+ + Diphosphate + Xanthosine 5'-phosphate | cytosol | 3.6.1.-, 3.6.1.66 | YP_001083634.1 | -
NTPP2: Nucleoside triphosphate pyrophosphorylase (gtp) | GTP + H2O => GMP + H+ + Diphosphate | cytosol | 3.6.1.-, 3.6.1.8, 3.6.1.9 | YP_001083634.1 or YP_001085311.1 | -
OMPDC: Orotidine-5'-phosphate decarboxylase | H+ + Orotidine 5'-phosphate => CO2 + UMP | cytosol | 4.1.1.23 | YP_001084604.1 | -
PGL: 6-phosphogluconolactonase | 6-phospho-D-glucono-1,5-lactone + H2O => 6-Phospho-D-gluconate + H+ | cytosol | 3.1.1.31 | YP_001085081.1 | -
PGLYCP: Phosphoglycolate phosphatase | 2-Phosphoglycolate + H2O => Glycolate + Phosphate | cytosol | 3.1.3.18 | YP_001083132.1 or YP_001083350.1 or YP_001083463.1 or YP_001083862.1 or YP_001084293.1 or YP_001084687.1 or YP_001086390.1 | -
PGMT: Phosphoglucomutase | D-Glucose 1-phosphate <=> D-Glucose 6-phosphate | cytosol | 5.4.2.2, 5.4.2.5, 5.4.2.8 | YP_001083163.1 or YP_001083921.1 or YP_001084687.1 | -
G6PI: Glucose 6 phosphate isomerase | D-Glucose 6-phosphate <=> Beta D glucose 6 phosphate | cytosol | 5.1.3.15, 5.3.1.9 | YP_001083161.1 | -
G6PP: Glucose-6-phosphate phosphatase | D-Glucose 6-phosphate + H2O => D-Glucose + Phosphate | cytosol | 3.1.3.58, 3.1.3.9 | YP_001083752.1 | -
PHCD: L-1-pyrroline-3-hydroxy-5-carboxylate dehydrogenase | L 1 Pyrroline 3 hydroxy 5 carboxylate + 2 H2O + NAD+ => L erythro 4 Hydroxyglutamate + H+ + NADH | cytosol | 1.2.1.88, 1.5.1.12 | YP_001084557.1 | -
PMANM: Phosphomannomutase | D-Mannose 1-phosphate <=> D-Mannose 6-phosphate | cytosol | 5.4.2.8 | YP_001083163.1 or YP_001083921.1 | -
PTHPS: 6-pyruvoyltetrahydropterin synthase | 2-Amino-4-hydroxy-6-(erythro-1,2,3-trihydroxypropyl)dihydropteridine triphosphate => 6-Pyruvoyl-5,6,7,8-tetrahydropterin + Inorganic triphosphate | cytosol | 4.2.3.12 | YP_001084595.1 | -
PYAM5PO: Pyridoxamine 5'-phosphate oxidase | H2O + O2 + Pyridoxamine 5'-phosphate => Hydrogen peroxide + Ammonium + Pyridoxal 5'-phosphate | cytosol | 1.4.3.5 | YP_001086310.1 | -
RNDR1: Ribonucleoside-diphosphate reductase (ADP) | ADP + Reduced thioredoxin => DADP + H2O + Oxidized thioredoxin | cytosol | 1.17.4.1 | YP_001083657.1 or YP_001085955.1 or YP_001085956.1 or (YP_001083788.1 and YP_001083789.1) | -
DADK: Deoxyadenylate kinase | ATP + DAMP <=> ADP + DADP | cytosol | 2.7.4.11, 2.7.4.13, 2.7.4.3 | YP_001084057.1 | -
NDPK8: Nucleoside-diphosphate kinase (ATP:dADP) | ATP + DADP <=> ADP + DATP | cytosol | 2.7.4.6 | YP_001083553.1 | -
RNDR2: Ribonucleoside-diphosphate reductase (GDP) | GDP + Reduced thioredoxin => DGDP + H2O + Oxidized thioredoxin | cytosol | 1.17.4.1 | YP_001083657.1 or YP_001085955.1 or YP_001085956.1 or (YP_001083788.1 and YP_001083789.1) | -
DGK1: Deoxyguanylate kinase (dGMP:ATP) | ATP + DGMP <=> ADP + DGDP | cytosol | 2.7.4.12, 2.7.4.13, 2.7.4.8 | YP_001086169.1 | -
NDPK5: Nucleoside-diphosphate kinase (ATP:dGDP) | ATP + DGDP <=> ADP + DGTP | cytosol | 2.7.4.6 | YP_001083553.1 | -
NTPP1: Nucleoside triphosphate pyrophosphorylase (dgtp) | DGTP + H2O => DGMP + H+ + Diphosphate | cytosol | 3.6.1.-, 3.6.1.19, 3.6.1.9 | YP_001083634.1 or YP_001085311.1 | -
NTD8: 5'-nucleotidase (dGMP) | DGMP + H2O => Deoxyguanosine + Phosphate | cytosol | 3.1.3.5, 3.1.3.89 | YP_001084796.1 or YP_001085453.1 | -
DGNSK: Deoxyguanosine kinase | ATP + Deoxyguanosine => ADP + DGMP + H+ | cytosol | 2.7.1.113, 2.7.1.145, 2.7.1.74 | - | -
NTPTP1: Nucleoside triphosphate tripolyhydrolase | DGTP + H2O => Deoxyguanosine + Inorganic triphosphate | cytosol | 3.1.5.1 | YP_001085605.1 | -
RNDR4: Ribonucleoside-diphosphate reductase (UDP) | Reduced thioredoxin + UDP => DUDP + H2O + Oxidized thioredoxin | cytosol | 1.17.4.1 | YP_001083657.1 or YP_001085955.1 or YP_001085956.1 or (YP_001083788.1 and YP_001083789.1) | -
SADT: Sulfate adenylyltransferase | ATP + H+ + Sulfate => Adenosine 5'-phosphosulfate + Diphosphate | cytosol | 2.7.7.4 | YP_001084034.1 and YP_001084035.1 | -
ADSK: Adenylyl-sulfate kinase | Adenosine 5'-phosphosulfate + ATP => ADP + H+ + 3'-Phosphoadenylyl sulfate | cytosol | 2.7.1.25 | YP_001084035.1 | -
PAPSR: Phosphoadenylyl-sulfate reductase (thioredoxin) | 3'-Phosphoadenylyl sulfate + Reduced thioredoxin => 2 H+ + Adenosine 3',5'-bisphosphate + Sulfite + Oxidized thioredoxin | cytosol | 1.8.4.8 | YP_001083657.1 or YP_001085789.1 or YP_001085955.1 or YP_001085956.1 | -
SALADC2: Sulfinoalanine decarboxylase | L-Cysteate + H+ => CO2 + Taurine | cytosol | 4.1.1.15, 4.1.1.29 | - | -
SDPDS: Succinyl-diaminopimelate desuccinylase | H2O + N-Succinyl-LL-2,6-diaminoheptanedioate => LL-2,6-Diaminoheptanedioate + Succinate | cytosol | 3.5.1.18 | YP_001085818.1 | -
SERD_D: D-serine deaminase | D-Serine => Ammonium + Pyruvate | cytosol | 4.3.1.18 | YP_001084007.1 | -
SHCHF: Sirohydrochlorin ferrochelatase | Fe2+ + Sirohydrochlorin => 2 H+ + Siroheme C42H36FeN4O16 | cytosol | 4.99.1.4 | YP_001085712.1 | -
THFOR1: 5,6,7,8-Tetrahydrofolate:NAD+ oxidoreductase | Folate + 2 H+ + 2 NADH => 2 NAD+ + 5,6,7,8-Tetrahydrofolate | cytosol | 1.5.1.3 | YP_001083514.1 | -
THFOR2: 5,6,7,8-Tetrahydrofolate:NADP+ oxidoreductase | Folate + 2 H+ + 2 NADPH => 2 NADP+ + 5,6,7,8-Tetrahydrofolate | cytosol | 1.5.1.3 | YP_001083514.1 | -
TMN: Thiaminase | H2O + Thiamin => 4-Amino-5-hydroxymethyl-2-methylpyrimidine + 4-Methyl-5-(2-hydroxyethyl)-thiazole | cytosol | 3.5.99.2 | YP_001086281.1 | -
HMPK1: Hydroxymethylpyrimidine kinase (ATP) | 4-Amino-5-hydroxymethyl-2-methylpyrimidine + ATP => 4-Amino-2-methyl-5-phosphomethylpyrimidine + ADP + 2 H+ | cytosol | 2.7.1.49 | YP_001083861.1 | -
HETZK: Hydroxyethylthiazole kinase | 4-Methyl-5-(2-hydroxyethyl)-thiazole + ATP => 4-Methyl-5-(2-phosphoethyl)-thiazole + ADP + H+ | cytosol | 2.7.1.50 | YP_001085124.1 | -
TRE6PP: Trehalose-phosphatase | H2O + Alpha,alpha'-Trehalose 6-phosphate => Phosphate + Trehalose | cytosol | 3.1.3.12 | YP_001083844.1 | -
UGLYCH: Ureidoglycolate hydrolase | H2O + 2 H+ + (-)-Ureidoglycolate => CO2 + Glyoxylate + 2 Ammonium | cytosol | 3.5.1.116, 3.5.3.19 | YP_001086349.1 | -
UREA: Urease | H2O + 2 H+ + Urea => CO2 + 2 Ammonium | cytosol | 3.5.1.5 | YP_001084051.1 or (YP_001084046.1 and YP_001084047.1 and YP_001084048.2) or (YP_001084045.1 and YP_001084049.2 and YP_001084050.1 and YP_001084051.1 and YP_001084052.1) | -
UREASE: Urea carboxylase | ATP + Bicarbonate + Urea <=> ADP + Allophanate + H+ + Phosphate | cytosol | 6.3.4.6 | YP_001084307.1 | -
ALPHNH: Allophanate hydrolase | Allophanate + H2O + 3 H+ => 2 CO2 + 2 Ammonium | cytosol | 3.5.1.54 | YP_001084299.1 or YP_001084307.1 | -
HXAD: Hexosaminidase | Chitobiose + H2O => 2 N-Acetyl-D-glucosamine | cytosol | 3.2.1.52 | YP_001083547.1 | -
ACGAMK: N-acetylglucosamine kinase | N-Acetyl-D-glucosamine + ATP => N-Acetyl-D-glucosamine 6-phosphate + ADP + H+ | cytosol | 2.7.1.59 | - | -
R08968: ATP:N-acetyl-D-glucosamine 1-phosphotransferase | N-Acetyl-D-glucosamine + ATP => N-Acetyl-D-glucosamine 1-phosphate + ADP + H+ | cytosol | - | YP_001084577.1 | -
R03896: (R)-2-Methylmalate hydro-lyase (2-methylmaleate-forming) | (R)-2-Methylmalate; <=> Citracona_c + H2O | cytosol | - | YP_001083474.1 or YP_001083475.1 | -
CITCIb: 3-methylmalate hydratase | Citracona_c + H2O <=> D-erythro-3-Methylmalate + 2 H+ | cytosol | 4.2.1.35 | YP_001083474.1 or YP_001083475.1 | -
3OAR140: 3-oxoacyl-[acyl-carrier-protein] reductase (n-C14:0) | 3-Oxotetradecanoyl-[acyl-carrier protein] + H+ + NADPH => (R)-3-Hydroxytetradecanoyl-[acyl-carrier protein] + NADP+ | cytosol | 1.1.1.100, 2.3.1.-, 2.3.1.85, 2.3.1.86 | YP_001083858.1 or YP_001085090.1 or YP_001084439.1 or YP_001084887.1 | -
3HAD140: 3-hydroxyacyl-[acyl-carrier-protein] dehydratase (n-C14:0) | (R)-3-Hydroxytetradecanoyl-[acyl-carrier protein] => Trans-Tetradec-2-enoyl-[acyl-carrier protein] + H2O | cytosol | 2.3.1.-, 2.3.1.85, 2.3.1.86, 4.2.1.59, 4.2.1.61 | YP_001084995.1 | -
R04966: tetradecanoyl-[acp]:NAD+ trans-2-oxidoreductase | Trans-Tetradec-2-enoyl-[acyl-carrier protein] + NADH + H+ => Tetradecanoyl-[acp]; + NAD+ | cytosol | - | YP_001083589.1 | -
R04967: tetradecanoyl-[acp]:NADP+ trans-2-oxidoreductase | Trans-Tetradec-2-enoyl-[acyl-carrier protein] + NADPH + H+ => Tetradecanoyl-[acp]; + NADP+ | cytosol | - | YP_001083589.1 | -
3HAD180: 3-hydroxyacyl-[acyl-carrier-protein] dehydratase (n-C18:0) | (R)-3-Hydroxyoctadecanoyl-[acyl-carrier protein] => Trans-octadec-2-enoyl-[acyl-carrier protein] + H2O | cytosol | 2.3.1.-, 4.2.1.-, 4.2.1.61 | YP_001084995.1 | -
R07765: octadecanoyl-[acp]:NAD+ trans-2-oxidoreductase | Trans-octadec-2-enoyl-[acyl-carrier protein] + NADH + H+ => Octadecanoyl-[acyl-carrier protein]; + NAD+ | cytosol | - | YP_001083589.1 | -
R12193: octadecanoyl-[acyl-carrier protein]:KDO2-lipid-IVA O-octadecanoyltransferase | H. pylori KDO2-lipid IVA + Octadecanoyl-[acyl-carrier protein]; => Stearoyl-KDO2-lipid IVA; + Acyl carrier protein | cytosol | - | YP_001085628.1 or YP_001084285.1 or YP_001083488.1 | -
R04429: butyryl-[acp]:NAD+ trans-2-oxidoreductase | But-2-enoyl-[acyl-carrier protei_c + NADH + H+ => Butyryl-[acp]; + NAD+ | cytosol | - | YP_001083589.1 | -
R04430: butyryl-[acp]:NADP+ trans-2-oxidoreductase | But-2-enoyl-[acyl-carrier protei_c + NADPH + H+ => Butyryl-[acp]; + NADP+ | cytosol | - | YP_001083589.1 | -
EPMEACPR: Enoylpimeloyl-[ACP] methyl ester reductase | Enoylpimeloyl-[acyl-carrier protein] methyl ester + H+ + NADPH => Pimeloyl-[acyl-carrier protein] methyl ester + NADP+ | cytosol | 1.3.1.10 | YP_001083589.1 | -
PMEACPE: Pimeloyl-[ACP] methyl ester esterase | H2O + Pimeloyl-[acyl-carrier protein] methyl ester => Pimeloyl-[acyl-carrier protein] + Methanol + H+ | cytosol | 3.1.1.85 | YP_001083845.1 | -
CINNDO: Cinnamate dioxygenase | Trans-Cinnamate + H+ + NADH + O2 => Cis-3-(3-carboxyethenyl)-3,5-cyclohexadiene-1,2-diol + NAD+ | cytosol | 1.14.12.19 | YP_001083985.1 | -
TYROXDAc: Tyramine:oxygen oxidoreductase(deaminating)(flavin-containing) (cytosol) | Tyramine + H2O + O2 => 4-Hydroxyphenylacetaldehyde + Hydrogen peroxide + Ammonium | cytosol | 1.4.3.21, 1.4.3.22, 1.4.3.4, 1.4.9.2, 1.4.99.4 | YP_001084883.1 | -
NMPTRCOX: N-Methylputrescine:oxygen oxidoreductase (deaminating) | N-Methylputrescine + O2 => 1-Methylpyrrolinium + Ammonium + Hydrogen peroxide | cytosol | 1.4.3.21, 1.4.3.6 | YP_001084883.1 | -
42A12BOOX: 4-(2-Aminoethyl)-1,2-benzenediol:oxygen oxidoreductase(deaminating)(flavin-containing) | Dopamine + H2O + O2 => 3,4-Dihydroxyphenylacetaldehyde + Hydrogen peroxide + Ammonium | cytosol | 1.4.3.21, 1.4.3.4, 1.4.9.2, 1.4.99.4 | YP_001084883.1 | -
34DHALDD: Aldehyde dehydrogenase 3 4 dihydroxyphenylacetaldehyde NAD | H2O + NAD+ + 3,4-Dihydroxyphenylacetaldehyde => 2 H+ + NADH + 3-4-Dihydroxyphenylacetate | cytosol | 1.2.1.29, 1.2.1.3, 1.2.1.5 | YP_001084881.1 | -
R09365: 5-methyltetrahydropteroyltri-L-glutamate:L-selenohomocysteine Se-methyltransferase | Selenohomocysteine + 5 Methyltetrahydropteroyltri L glutamate C25H36N8O12 => Selenomethioni_c + Tetrahydropteroyltri L glutamate C24H34N8O12 | cytosol | - | YP_001083779.1 | -
R05066: 3-Hydroxy-2-methylpropanoate:NAD+ oxidoreductase | (S)-3-Hydroxyisobutyrate + NAD+ => (S)-Methylmalonate semialdehyde + NADH + 2 H+ | cytosol | - | YP_001083192.1 | -
MMTSAO: (S)-Methylmalonate semialdehyde:NAD+ oxidoreductase (CoA-propanoylating) | CoA + (S)-Methylmalonate semialdehyde + NAD+ => CO2 + NADH + Propanoyl-CoA | cytosol | 1.2.1.27 | YP_001085261.1 | -
R07415: rxn05124 | Gamma-glutamyl-putresci_c + H2O + O2 => Gamma-glutamyl-gamma-butyraldehy_c + Ammonia + Hydrogen peroxide | cytosol | - | YP_001084116.1 | -
HDC: Histidine decarboxylase | H+ + L-Histidine => Histamine extracellular + CO2 | cytosol | 4.1.1.22, 4.1.1.28 | YP_001085400.1 | -
KYN: Kynureninase | L Kynurenine + H2O => L-Alanine + Anthranilate + H+ | cytosol | 3.7.1.3 | YP_001084986.1 | -
HKYNH: 3 Hydroxy L kynurenine hydrolase | 3 Hydroxy L kynurenine + H2O => 3 Hydroxyanthranilate C7H7N_c + L-Alanine | cytosol | 3.7.1.3 | YP_001084986.1 | -
R02670: Hydorogen-peroxide:hydrogen-peroxide oxidoreductase | 2 3 Hydroxyanthranilate C7H7N_c + 4 O2 => Cinnavalininate; + 2 Superoxide anion + 2 Hydrogen peroxide + 2 H+ | cytosol | - | YP_001084416.1 or YP_001084381.1 or YP_001083469.1 | -
AMID3: Amidase | Indole 3 acetamide + H2O => Indole 3 acetate + Ammonium | cytosol | 3.5.1.4 | YP_001084803.1 | -
OPAH: 5-Oxoproline amidohydrolase (ATP-hydrolysing) (ir) | 5-Oxoproline + ATP + 2 H2O => ADP + Phosphate + H+ + L-Glutamate | cytosol | 3.5.2.9 | YP_001084297.1 | -
NADTRHD: NAD transhydrogenase | NAD+ + NADPH => NADH + NADP+ | cytosol | 1.6.1.1, 1.6.1.2, 1.6.1.3 | YP_001083621.1 or YP_001083622.1 or YP_001083623.1 | -
CBLAT: Cob(I)alamin adenosyltransferase | Cob(I)alamin + ATP + H+ => Adenosylcobalamin + Inorganic triphosphate | cytosol | 2.5.1.17 | YP_001085886.1 | -
R07650: L-2,4-diaminobutanoate carboxy-lyase | L-2,4-Diaminobutanoate => H+ + 1,3-Diaminopropane; + CO2 | cytosol | - | YP_001085473.1 | -
R03139: primary-amine oxidase | 1,3-Diaminopropane; + O2 + H2O => 3 Aminopropanal C3H8_c + Ammonia + Hydrogen peroxide | cytosol | - | YP_001084883.1 | -
ALDD22x: Aldehyde dehydrogenase  3 aminopropanal  NAD | 3 Aminopropanal C3H8_c + H2O + NAD+ => Beta-Alanine + H+ + NADH | cytosol | 1.2.1.19, 1.2.1.3, 1.2.1.5 | YP_001083961.2 | -
R11785: N-acetyl-D-muramate 6-phosphate phosphohydrolase | H2O + N-acetylmuramate 6-phosphate => N-Acetylmuramate; + Phosphate | cytosol | - | YP_001083132.1 | -
R11024: ATP:N-acetyl-D-muramate 1-phosphotransferase | N-Acetylmuramate; + ATP => N-Acetylmuramic acid alpha-1-phosphate; + ADP + H+ | cytosol | - | YP_001084577.1 | -
ATHRDHr: L-allo-threonine dehydrogenase | L-Allo-threonine + NADP+ => L-2-Amino-3-oxobutanoate + H+ + NADPH | cytosol | 1.1.1.381 | YP_001085533.1 | -
AOBUTDs: L-2-amino-3-oxobutanoate decarboxylation | L-2-Amino-3-oxobutanoate + H+ => Aminoacetone + CO2 | cytosol | 1.1.1.381 | YP_001085533.1 | -
AACTOOR: Aminoacetone:oxygen oxidoreductase(deaminating)(flavin-containing) | Aminoacetone + H2O + O2 => Hydrogen peroxide + Methylglyoxal + Ammonium | cytosol | 1.4.3.21, 1.4.3.4, 1.4.3.6 | YP_001084883.1 | -
ACOAD7f: Acyl-CoA dehydrogenase (hexadecanoyl-CoA) | FAD + Palmitoyl-CoA (n-C16:0CoA) <=> FADH2 + Trans-Hexadec-2-enoyl-CoA + 2 H+ | cytosol | 1.3.3.6, 1.3.8.7, 1.3.8.8, 1.3.8.9, 1.3.99.-, 1.3.99.3 | YP_001084846.1 or YP_001085894.1 or YP_001086010.1 | -
ACP1_FMN: Acid phosphatase (FMN) | FMN C17H19N4O9P + H2O => Phosphate + Riboflavin + 2 H+ | cytosol | 3.1.3.102, 3.1.3.2 | YP_001083752.1 or YP_001084796.1 or YP_001085080.1 | -
ADADir: Deoxycytidine kinase | ATP + Deoxycytidine => ADP + DCMP + H+ | cytosol | 2.7.1.145, 2.7.1.213, 2.7.1.74 | - | -
NTD3: 5'-nucleotidase (dCMP) | DCMP + H2O => Deoxycytidine + Phosphate | cytosol | 3.1.3.5, 3.1.3.89 | YP_001084796.1 or YP_001085453.1 | -
ALDD1: Aldehyde dehydrogenase  formaldehyde  NAD | Formaldehyde + H2O + NAD+ => Formate + 2 H+ + NADH | cytosol | 1.2.1.46 | YP_001084304.1 | -
DADA: Deoxyadenosine deaminase | Deoxyadenosine + H2O + H+ => Deoxyinosine + Ammonium | cytosol | 3.5.4.4 | YP_001083760.1 or YP_001084169.2 | -
DADNK: Deoxyadenosine kinase | ATP + Deoxyadenosine => ADP + DAMP + H+ | cytosol | 2.7.1.145, 2.7.1.74, 2.7.1.76 | YP_001084951.1 | -
NTD6: 5'-nucleotidase (dAMP) | DAMP + H2O => Deoxyadenosine + Phosphate | cytosol | 3.1.3.5, 3.1.3.89 | YP_001084796.1 or YP_001085453.1 | -
FACOAE160: Fatty-acid-CoA thioesterase (hexadecanoate) | H2O + Palmitoyl-CoA (n-C16:0CoA) => CoA + H+ + Hexadecanoate (n-C16:0) | cytosol | 3.1.2.2, 3.1.2.22 | YP_001083967.1 or YP_001086089.1 | -
FACOAL160: Fatty acid  CoA ligase  hexadecanoate | ATP + CoA + Hexadecanoate (n-C16:0) => AMP + Palmitoyl-CoA (n-C16:0CoA) + Diphosphate | cytosol | 6.2.1.3 | YP_001083461.1 or YP_001084408.1 | -
FDMO2: FMNH2-dependent monooxygenase (methanesulfonate) | Reduced FMN + Methanesulfonate + O2 + H+ => Formaldehyde + FMN C17H19N4O9P + H2O + Sulfite | cytosol | 1.14.14.34, 1.14.14.5 | YP_001083125.1 | -
FMNAT: FMN adenylyltransferase | ATP + FMN C17H19N4O9P + H+ => FAD + Diphosphate | cytosol | 2.7.7.2 | - | -
FMNRx: FMN reductase | FMN C17H19N4O9P + NADH => H+ + Reduced FMN + NAD+ | cytosol | 1.5.1.-, 1.5.1.36, 1.5.1.39, 1.5.1.41, 1.5.1.42 | YP_001083116.1 or YP_001083811.1 or YP_001086296.1 | -
R00025: ethylnitronate:oxygen 2-oxidoreductase (nitrite-forming) | Ethylnitronate + O2 + Reduced FMN + H+ => Acetaldehyde + Nitrite + FMN C17H19N4O9P + H2O | cytosol | - | YP_001085513.1 | -
FMNRx2: FMN reductase | FMN C17H19N4O9P + NADPH => H+ + Reduced FMN + NADP+ | cytosol | 1.5.1.-, 1.5.1.38, 1.5.1.39 | YP_001083116.1 | -
FMNRy: FMN reductase  NADPH dependent | FMN C17H19N4O9P + NADPH => H+ + Flavin mononucleotide reduced + NADP+ | cytosol | - | - | -
G3PT: Glycerol-3-phosphatase | Glycerol 3-phosphate + H2O => Glycerol + Phosphate | cytosol | 3.1.3.2, 3.1.3.21 | YP_001083752.1 | -
GLYK: Glycerol kinase | ATP + Glycerol => ADP + Glycerol 3-phosphate + H+ | cytosol | 2.7.1.30 | YP_001085688.1 | -
NDPK9: Nucleoside diphosphate kinase  ATPIDP | ATP + IDP <=> ADP + ITP | cytosol | 2.7.4.6 | YP_001083553.1 | -
NTP10: Nucleoside-triphosphatase (ITP) | H2O + ITP => H+ + IDP + Phosphate | cytosol | 3.6.1.5 | YP_001083586.1 | -
NTPP9: Nucleoside triphosphate pyrophosphorylase (itp) | H2O + ITP => H+ + IMP + Diphosphate | cytosol | 3.6.1.-, 3.6.1.8, 3.6.1.9 | YP_001083634.1 | -
PYDXNO: Pyridoxine oxidase | O2 + Pyridoxine => Hydrogen peroxide + Pyridoxal | cytosol | 1.1.3.12, 1.4.3.5 | YP_001086310.1 | -
PYDXOR: Pyridoxine:NADP+ 4-oxidoreductase | H+ + NADPH + Pyridoxal => NADP+ + Pyridoxine | cytosol | 1.1.1.65 | YP_001086258.1 | -